Mepe (MGI:MGI:2137384)
GO-CAM causal activity model. Organism: Mus musculus.

Annotated activities:
- Mepe acts causally upstream of or within skeletal system development [PMID 11414762]
- Mepe acts causally upstream of or within negative regulation of bone mineralization [PMID 12421822, PMID 22766095]
Other statements:
- Mepe (located in extracellular matrix) [PMID 11414762]